RNA-Seq analysis reveals an essential role of tyrosine metabolism pathway in response to root-rot infection in Gerbera hybrida
RNA-Seq analysis reveals an essential role of tyrosine metabolism pathway in response to root-rot infection in Gerbera hybrida. Nigarish Munir, et al. PLoS One. 2019;14(10):e0223519. PMC6808435, F7

Red color represents the up-regulation of DEGs; Green color represents the down-regulation of DEGs; Yellow color represents the up-and down regulation of DEGs.
